Organism: Escherichia coli K-12 MG1655
Source: EcoCyc 27.1

Reaction steps:
1. an ubiquinone + L-proline [in] => an ubiquinol + H+ [in] + (S)-1-pyrroline-5-carboxylate [in] (EC 1.5.5.2; location: inner membrane (sensu Gram-negative Bacteria))
   enzyme: proline dehydrogenase, encoded by putA (b1014); cofactors: FAD; inhibited by amobarbital, pyruvate (competitive), (S)-lactate (competitive), L-tetrahydro-2-furoic acid (competitive), N-propargylglycine, azetidine-2-carboxylate (competitive), (R)-lactate (competitive); Km an ubiquinone 112 µM, L-proline 42000 µM, L-proline 2700 µM; kcat L-proline 5.2 /s; evidence: experimental, PMID 355248, 7016835, 6305659, 6321477, 1618807, 19994913, 22040654, 22148640, 23713611, 28558236. Note: Hydroxy-L-proline is utilized at 3% of the rate of L-proline [PMID 355248].  Inhibition by cyanide of the activity measured in association with membranes suggests that electrons are transferred from FADH2 to a cyanide-sensitive terminal oxidase [PMID 6305659].  The highest catalytic efficiency has been observed with menadione and CoQ2 as the electron acceptor. The Km for proline is lowest with membrane vesicles as electron acceptor, at 1.5 mM [PMID 22040654].
2. 2 ubiquinol + 8 H+ [in] + oxygen [in] => 2 ubiquinone + 8 H+ [out] + 2 H2O [in] (EC 7.1.1.3; location: inner membrane (sensu Gram-negative Bacteria))
   enzyme: ubiquinol oxidase (H+-transporting), encoded by cyoC (b0430) + cyoB (b0431) + cyoA (b0432) + cyoD (b0429); cofactors: heme b, heme o, Cu2+; activated by a phospholipid, a cardiolipin; inhibited by N,N-dimethylacetamide (noncompetitive), hydrogen sulfide, 2-n-heptyl-4-hydroxyquinoline-N-oxide, azide, aurachin C, Cd2+, Co2+, N,N-Dimethylformamide (noncompetitive), piericidin A, potassium cyanide, nitric oxide, hydroxylamine, carbon monoxide (competitive), Zn2+, formamide (noncompetitive); evidence: experimental, PMID 6365921, 2162836, 2544445, 6308657

Genes (5): putA, cyoC, cyoB, cyoA, cyoD

This is the pathway proline to cytochrome bo oxidase electron transfer

Identifier: PWY0-1544
Pathway class: Aerobic Respiration; Electron Transfer
Evidence: experimental
References: PMID 6305659

Summary:
In the respiratory chain formed by proline dehydrogenase and cytochrome bo oxidase the transfer of electrons from proline to cytochrome bo oxidase is coupled to the generation of a proton-motive force across the cytoplasmic membrane [PMID 6305659, 6321477]. The H+/e- ratio of proline dehydrogenase has not been determined; cytochrome bo oxidase catalyses both vectorial and scalar proton translocation [PMID 1850294]. 

Proline dehydrogenase functions as both a membrane associated bifunctional dehydrogenase and a cytosolic transcriptional repressor, switching between the two functions in response to proline availability (reviewed in [PMID 18324349]). Proline reduction of the PutA FAD cofactor induces PutA membrane binding wherupon electrons can be transferred to ubiquinone in the cytoplasmic membrane [PMID 3540963, 22040654]. 

Cytochrome bo oxidase is expressed when levels of oxygen are high [PMID 6365921] unlike cytochrome bd oxidase (not shown) which is expressed under oxygen-limiting conditions [PMID 389237].
